Vincristine Action Pathway
Source: PathBank, through Pathway Commons. Organism: Homo sapiens.
These relations were computed from reaction records, so a cited paper may support only one of the underlying steps.

Binary relations derived from the pathway's reactions:
- Each of ABCB1, ABCC1, ABCC2 controls transport of the chemical vincristine.

Genes (3): ABCB1, ABCC1, ABCC2
Small molecules (1): vincristine